Curated chemical-gene interactions, Comparative Toxicogenomics Database (part 29 of 41)
Organism: Mus musculus

- [the compound co-treated with bisphenol A] affects bile acid metabolic process, in Liver (PMID 36632902)
- [[the compound co-treated with bisphenol A] affects bile acid metabolic process] which results in increased abundance of Bile Acids and Salts, in Liver (PMID 36632902)
- [the compound co-treated with bisphenol AF] affects bile acid metabolic process, in Liver (PMID 36632902)
- [[the compound co-treated with bisphenol AF] affects bile acid metabolic process] which results in increased abundance of Bile Acids and Salts, in Liver (PMID 36632902)
- [the compound co-treated with bisphenol F] affects bile acid metabolic process, in Liver (PMID 36632902)
- [[the compound co-treated with bisphenol F] affects bile acid metabolic process] which results in increased abundance of Bile Acids and Salts, in Liver (PMID 36632902)
- evodiamine inhibits the reaction [[the compound affects bile acid metabolic process] which results in increased abundance of Bile Acids and Salts], in Plasma (PMID 34902249)
- trelagliptin inhibits the reaction [[the compound affects bile acid metabolic process] which results in increased abundance of Bile Acids and Salts], in Plasma (PMID 33421258)
- [Dietary Sugars co-treated with the compound co-treated with Streptozocin] affects biological process involved in symbiotic interaction, in Intestines (PMID 31743741)
- perilla seed oil affects the reaction [[Dietary Sugars co-treated with the compound co-treated with Streptozocin] affects biological process involved in symbiotic interaction], in Intestines (PMID 31743741)
- the compound affects blood vessel remodeling, in Aorta (PMID 27370414)
- Zinc deficiency promotes the reaction [the compound affects blood vessel remodeling], in Aorta (PMID 27370414)
- Zinc inhibits the reaction [the compound affects blood vessel remodeling], in Aorta (PMID 27370414)
- Calcitriol inhibits the reaction [[Streptozocin co-treated with the compound] results in decreased bone mineralization], in Femur (PMID 33450223)
- [Streptozocin co-treated with the compound] results in decreased bone mineralization, in Femur (PMID 33450223)
- Calcitriol inhibits the reaction [[Streptozocin co-treated with the compound] affects bone trabecula formation], in Femur (PMID 33450223)
- [Streptozocin co-treated with the compound] affects bone trabecula formation, in Femur (PMID 33450223)
- the compound affects butyrate metabolic process, in Serum (PMID 33070067)
- [the compound affects butyrate metabolic process] which results in decreased abundance of Isobutyrates, in Serum (PMID 33070067)
- Diethylhexyl Phthalate promotes the reaction [[[Streptozocin co-treated with the compound co-treated with Dietary Sugars] affects calcium ion homeostasis] which results in increased abundance of Calcium], in Brain (PMID 32303808)
- [Fructose co-treated with the compound] affects calcium ion homeostasis, in Heart, Mitochondria (PMID 28916335)
- [Streptozocin co-treated with the compound co-treated with Dietary Sugars] affects calcium ion homeostasis, in Brain (PMID 32303808)
- [[Streptozocin co-treated with the compound co-treated with Dietary Sugars] affects calcium ion homeostasis] which results in increased abundance of Calcium, in Brain (PMID 32303808)
- troxerutin inhibits the reaction [[Fructose co-treated with the compound] affects calcium ion homeostasis], in Heart, Mitochondria (PMID 28916335)
- Diethylhexyl Phthalate promotes the reaction [[[Streptozocin co-treated with the compound co-treated with Dietary Sugars] affects cAMP metabolic process] which results in decreased abundance of Cyclic AMP], in Brain (PMID 32303808)
- [Streptozocin co-treated with the compound co-treated with Dietary Sugars] affects cAMP metabolic process, in Brain (PMID 32303808)
- [[Streptozocin co-treated with the compound co-treated with Dietary Sugars] affects cAMP metabolic process] which results in decreased abundance of Cyclic AMP, in Brain (PMID 32303808)
- [the compound co-treated with 1-((fluoro(methyl)phosphoryl)oxy)-3-isopropoxypropan-2-yl oleate] results in increased cannabinoid biosynthetic process, in Arcuate Nucleus of Hypothalamus (PMID 27071101)
- [[the compound co-treated with 1-((fluoro(methyl)phosphoryl)oxy)-3-isopropoxypropan-2-yl oleate] results in increased cannabinoid biosynthetic process] which results in increased chemical synthesis of glyceryl 2-arachidonate, in Arcuate Nucleus of Hypothalamus (PMID 27071101)
- Chlorpyrifos promotes the reaction [the compound results in decreased carboxylic ester hydrolase activity], in Liver (PMID 29935250)
- Chlorpyrifos promotes the reaction [[the compound results in decreased carboxylic ester hydrolase activity] which results in decreased hydrolysis of Esters], in Liver (PMID 29935250)
- the compound inhibits the reaction [Chlorpyrifos results in increased carboxylic ester hydrolase activity], in Adipose Tissue (PMID 29935250)
- the compound inhibits the reaction [[Chlorpyrifos results in increased carboxylic ester hydrolase activity] which results in increased hydrolysis of Esters], in Adipose Tissue (PMID 29935250)
- the compound promotes the reaction [Chlorpyrifos results in decreased carboxylic ester hydrolase activity], in Liver (PMID 29935250)
- the compound promotes the reaction [[Chlorpyrifos results in decreased carboxylic ester hydrolase activity] which results in decreased hydrolysis of Esters], in Liver (PMID 29935250)
- the compound promotes the reaction [[Chlorpyrifos results in increased negative regulation of hydrolase activity] which results in decreased carboxylic ester hydrolase activity], in Liver (PMID 29097212)
- the compound results in decreased carboxylic ester hydrolase activity, in Liver (PMID 29935250)
- the compound results in decreased carboxylic ester hydrolase activity, in Adipose Tissue (PMID 29935250)
- [the compound results in decreased carboxylic ester hydrolase activity] which results in decreased hydrolysis of Esters, in Liver (PMID 29935250)
- [the compound results in decreased carboxylic ester hydrolase activity] which results in decreased hydrolysis of Esters, in Adipose Tissue (PMID 29935250)
- [the compound results in increased negative regulation of hydrolase activity] which results in decreased carboxylic ester hydrolase activity, in Adipose Tissue (PMID 29097212)
- [bisphenol A co-treated with the compound] results in decreased carnitine O-octanoyltransferase activity, in Liver, Mitochondria (PMID 33265944)
- the compound results in decreased carnitine O-palmitoyltransferase activity, in Liver (PMID 26634892, 29653099)
- gastrodin inhibits the reaction [the compound results in decreased carnitine O-palmitoyltransferase activity], in Liver (PMID 26634892)
- herbacetin inhibits the reaction [the compound results in decreased carnitine O-palmitoyltransferase activity], in Liver (PMID 29653099)
- the compound results in decreased catalase activity, in Liver (PMID 32759940)
- [the compound results in decreased catalase activity] which results in decreased activity of CAT protein, in Liver (PMID 32759940)
- neohesperidin inhibits the reaction [[the compound results in decreased catalase activity] which results in decreased activity of CAT protein], in Liver (PMID 32759940)
- the compound results in increased cell death, in Colon, Myenteric Plexus, Nitrergic Neurons (PMID 27288421)
- the compound inhibits the reaction [Cyclophosphamide results in decreased cell growth], in Mammary Glands, Animal, Cell Line, Tumor (PMID 39426530)
- [the compound results in decreased susceptibility to Cyclophosphamide] affects the reaction [Cyclophosphamide results in decreased cell growth], in Mammary Glands, Animal, Cell Line, Tumor (PMID 39426530)
- bardoxolone methyl inhibits the reaction [the compound results in increased cell migration], in Heart, Macrophages (PMID 26612656)
- bardoxolone methyl inhibits the reaction [the compound results in increased cell migration], in Kidney, Macrophages (PMID 26612656)
- the compound results in increased cell migration, in Heart, Macrophages (PMID 26612656)
- the compound results in increased cell migration, in Kidney, Macrophages (PMID 26612656)
- [APOE protein affects the susceptibility to the compound] affects the reaction [Particulate Matter results in increased cell population proliferation], in Lung, Macrophages (PMID 24330719)
- [APOE protein affects the susceptibility to the compound] affects the reaction [Particulate Matter results in increased cell population proliferation], in Lung, Neutrophils (PMID 24330719)
- [APOE protein affects the susceptibility to the compound] affects the reaction [Vehicle Emissions results in increased cell population proliferation], in Lung, Macrophages (PMID 24330719)
- [APOE protein affects the susceptibility to the compound] affects the reaction [Vehicle Emissions results in increased cell population proliferation], in Lung, Neutrophils (PMID 24330719)
- bardoxolone methyl inhibits the reaction [the compound results in decreased cell population proliferation], in Adipose Tissue, Adipocytes (PMID 25637688)
- the compound affects cell population proliferation, in Insulin-Secreting Cells (PMID 37217659)
- the compound affects the reaction [FFAR1 protein affects cell population proliferation], in Insulin-Secreting Cells (PMID 37217659)
- the compound results in decreased cell population proliferation, in Adipose Tissue, Adipocytes (PMID 25637688)
- the compound results in increased cell population proliferation, in Liver (PMID 30826251)
- [the compound results in increased cell population proliferation] which results in increased mitotic G1 phase, in Liver (PMID 30826251)
- [the compound results in increased cell population proliferation] which results in increased mitotic M phase, in Liver (PMID 30826251)
- [the compound results in increased cell population proliferation] which results in increased mitotic S phase, in Liver (PMID 30826251)
- Diethylnitrosamine promotes the reaction [the compound results in increased cell population proliferation], in Liver (PMID 30826251)
- [Diethylnitrosamine promotes the reaction [the compound results in increased cell population proliferation]] which results in increased mitotic G1 phase, in Liver (PMID 30826251)
- [Diethylnitrosamine promotes the reaction [the compound results in increased cell population proliferation]] which results in increased mitotic M phase, in Liver (PMID 30826251)
- [Diethylnitrosamine promotes the reaction [the compound results in increased cell population proliferation]] which results in increased mitotic S phase, in Liver (PMID 30826251)
- [INSR protein affects the susceptibility to the compound] which affects cell population proliferation, in Islets of Langerhans (PMID 34801552)
- [Streptozocin co-treated with the compound] affects cellular calcium ion homeostasis, in Epididymis, Adipose Tissue, White, Adipocytes, Mitochondria (PMID 37337224)
- [[Streptozocin co-treated with the compound] affects cellular calcium ion homeostasis] which results in decreased abundance of Calcium, in Epididymis, Adipose Tissue, White, Adipocytes, Mitochondria (PMID 37337224)
- tianhuang inhibits the reaction [[[Streptozocin co-treated with the compound] affects cellular calcium ion homeostasis] which results in decreased abundance of Calcium], in Epididymis, Adipose Tissue, White, Adipocytes, Mitochondria (PMID 37337224)
- [the compound co-treated with Streptozocin] affects cellular iron ion homeostasis, in Kidney (PMID 38483099)
- [[the compound co-treated with Streptozocin] affects cellular iron ion homeostasis] which results in increased abundance of Iron, in Kidney (PMID 38483099)
- [perfluorooctanoic acid co-treated with perfluorooctane sulfonic acid co-treated with perfluorohexanesulfonic acid co-treated with the compound] affects cellular lipid metabolic process, in Liver (PMID 34464680)
- [[perfluorooctanoic acid co-treated with perfluorooctane sulfonic acid co-treated with perfluorohexanesulfonic acid co-treated with the compound] affects cellular lipid metabolic process] which results in increased abundance of Lipids, in Liver (PMID 34464680)
- bisphenol A promotes the reaction [the compound results in decreased cellular respiration], in Liver, Mitochondria (PMID 33265944)
- celastrol inhibits the reaction [the compound results in decreased cellular respiration], in Quadriceps Muscle, Mitochondria (PMID 35679966)
- the compound results in decreased cellular respiration, in Liver, Mitochondria (PMID 33265944)
- the compound results in decreased cellular respiration, in Quadriceps Muscle, Mitochondria (PMID 35679966)
- [the compound co-treated with testosterone 17 beta-cypionate] results in increased cellular response to DNA damage stimulus, in Liver (PMID 29704577)
- 1-(1-methanesulfonylpiperidin-4-yl)-3-(4-trifluoromethoxyphenyl)urea inhibits the reaction [the compound results in increased cellular response to food], in Liver, Endoplasmic Reticulum (PMID 23576437)
- 1-(1-methanesulfonylpiperidin-4-yl)-3-(4-trifluoromethoxyphenyl)urea inhibits the reaction [the compound results in increased cellular response to food], in Adipose Tissue, Endoplasmic Reticulum (PMID 23576437)
- the compound results in increased cellular response to food, in Liver, Endoplasmic Reticulum (PMID 23576437)
- the compound results in increased cellular response to food, in Adipose Tissue, Endoplasmic Reticulum (PMID 23576437)
- EPHX2 gene mutant form inhibits the reaction [the compound results in increased cellular response to food], in Liver, Endoplasmic Reticulum (PMID 23576437)
- EPHX2 gene mutant form inhibits the reaction [the compound results in increased cellular response to food], in Adipose Tissue, Endoplasmic Reticulum (PMID 23576437)
- [the compound results in increased cellular response to oxidative stress] which results in increased abundance of Reactive Oxygen Species, in Liver (PMID 35755273)
- nuciferine inhibits the reaction [[the compound results in increased cellular response to oxidative stress] which results in increased abundance of Reactive Oxygen Species], in Liver (PMID 35755273)
- [the compound co-treated with Streptozocin co-treated with Nicotine] results in increased cellular senescence, in Pancreas, Islets of Langerhans (PMID 32473187)
- [the compound co-treated with Streptozocin] results in increased cellular senescence (PMID 38483099)
- the compound results in increased ceramide biosynthetic process, in Kidney Glomerulus (PMID 26980705)
- SMPD1 protein affects the reaction [the compound results in increased ceramide biosynthetic process], in Kidney Glomerulus (PMID 26980705)
- 3-N-1(spermine)-7, 24-dihydroxy-5-cholestane 24-sulfate inhibits the reaction [the compound results in increased cholesterol biosynthetic process], in Serum (PMID 28899902)
- Acrylamide promotes the reaction [the compound results in increased cholesterol biosynthetic process] (PMID 30409764)
- APOE protein affects the reaction [the compound affects cholesterol biosynthetic process], in Plasma (PMID 24017971)
- [APOE protein affects the susceptibility to the compound] which affects cholesterol biosynthetic process, in Serum (PMID 24330719)
- [APOE protein mutant form results in increased susceptibility to the compound] which results in increased cholesterol biosynthetic process, in Plasma (PMID 22869926)
- [Cholesterol, Dietary co-treated with the compound] results in increased cholesterol biosynthetic process, in Serum (PMID 30208301)
- Curcumin inhibits the reaction [the compound results in increased cholesterol biosynthetic process], in Blood (PMID 27208389)
- Curcumin inhibits the reaction [the compound results in increased cholesterol biosynthetic process], in Liver (PMID 27208389)
- CYP1B1 protein affects the reaction [the compound results in increased cholesterol biosynthetic process], in Liver (PMID 27036855)
- [decabromobiphenyl ether co-treated with the compound] results in increased cholesterol biosynthetic process, in Serum (PMID 30468867)
- deoxypodophyllotoxin inhibits the reaction [the compound results in increased cholesterol biosynthetic process], in Liver, Hepatocytes (PMID 30148990)
- the compound affects cholesterol biosynthetic process, in Plasma (PMID 24017971)
- [the compound co-treated with Dietary Sucrose] results in increased cholesterol biosynthetic process, in Plasma (PMID 28433925)
- [the compound co-treated with Dietary Sugars] results in increased cholesterol biosynthetic process, in Liver (PMID 28611668)
- [the compound co-treated with IFNA2 protein alternative form] results in increased cholesterol biosynthetic process, in Plasma (PMID 31299271)
- [the compound co-treated with Streptozocin] results in increased cholesterol biosynthetic process, in Serum (PMID 27769711)
- [the compound co-treated with Streptozocin] results in increased cholesterol biosynthetic process, in Liver (PMID 27769711)
- the compound results in increased cholesterol biosynthetic process, in Plasma (PMID 21719015, 28593471, 29387111)
- the compound results in increased cholesterol biosynthetic process, in Liver (PMID 24998970, 27036855, 27208389)
- the compound results in increased cholesterol biosynthetic process, in Serum (PMID 22447684, 26548909, 26911551)
- the compound results in increased cholesterol biosynthetic process, in Blood (PMID 27208389, 30910812)
- the compound results in increased cholesterol biosynthetic process, in Feces (PMID 29852127)
- the compound results in increased cholesterol biosynthetic process (PMID 30409764)
- the compound results in increased cholesterol biosynthetic process, in Liver, Hepatocytes (PMID 30148990)
- [the compound results in increased cholesterol biosynthetic process] which results in increased abundance of Cholesterol, in Serum (PMID 31747621)
- [Dietary Sucrose co-treated with the compound] results in increased cholesterol biosynthetic process, in Plasma (PMID 30722647)
- [Dietary Sugars co-treated with the compound co-treated with Streptozocin] results in increased cholesterol biosynthetic process, in Serum (PMID 31743741)
- [[Dietary Sugars co-treated with the compound co-treated with Streptozocin] results in increased cholesterol biosynthetic process] which results in increased abundance of Cholesterol, in Serum (PMID 31743741)
- ganoderic acid A inhibits the reaction [the compound results in increased cholesterol biosynthetic process], in Serum (PMID 29852127)
- ganoderic acid A inhibits the reaction [the compound results in increased cholesterol biosynthetic process], in Liver (PMID 29852127)
- Genistein inhibits the reaction [[the compound results in increased cholesterol biosynthetic process] which results in increased abundance of Cholesterol], in Serum (PMID 31747621)
- herbacetin inhibits the reaction [the compound results in increased cholesterol biosynthetic process], in Liver (PMID 29653099)
- [IFNA2 protein alternative form co-treated with the compound] results in decreased cholesterol biosynthetic process, in Liver (PMID 31299271)
- INT 131 inhibits the reaction [[the compound co-treated with Dietary Sugars] results in increased cholesterol biosynthetic process], in Liver (PMID 28611668)
- Lovastatin inhibits the reaction [the compound results in increased cholesterol biosynthetic process], in Blood (PMID 27208389)
- Lovastatin inhibits the reaction [the compound results in increased cholesterol biosynthetic process], in Liver (PMID 27208389, 29852127)
- Lovastatin inhibits the reaction [the compound results in increased cholesterol biosynthetic process], in Serum (PMID 29852127)
- Lovastatin promotes the reaction [the compound results in increased cholesterol biosynthetic process], in Feces (PMID 29852127)
- Metformin inhibits the reaction [[[Dietary Sugars co-treated with the compound co-treated with Streptozocin] results in increased cholesterol biosynthetic process] which results in increased abundance of Cholesterol], in Serum (PMID 31743741)
- [Methionine deficiency co-treated with Choline deficiency co-treated with the compound] affects cholesterol biosynthetic process, in Liver (PMID 31678261)
- [[Methionine deficiency co-treated with Choline deficiency co-treated with the compound] affects cholesterol biosynthetic process] which results in increased abundance of Cholesterol, in Liver (PMID 31678261)
- NFE2L2 protein affects the reaction [the compound results in increased cholesterol biosynthetic process], in Serum (PMID 27311796)
- Oligosaccharides inhibits the reaction [the compound results in increased cholesterol biosynthetic process], in Liver (PMID 28549616)
- Oligosaccharides inhibits the reaction [the compound results in increased cholesterol biosynthetic process], in Plasma (PMID 28549616)
- [Particulate Matter co-treated with the compound] results in increased cholesterol biosynthetic process, in Serum (PMID 31513887)
- Particulate Matter promotes the reaction [the compound results in increased cholesterol biosynthetic process], in Serum (PMID 29571893)
- perilla seed oil inhibits the reaction [[[Dietary Sugars co-treated with the compound co-treated with Streptozocin] results in increased cholesterol biosynthetic process] which results in increased abundance of Cholesterol], in Serum (PMID 31743741)
- Plant Extracts inhibits the reaction [the compound results in increased cholesterol biosynthetic process], in Liver (PMID 31472226)
- Plant Extracts inhibits the reaction [the compound results in increased cholesterol biosynthetic process], in Serum (PMID 31472226)
- Plant Oils inhibits the reaction [the compound results in increased cholesterol biosynthetic process], in Blood (PMID 30597221)
- Quercetin affects the reaction [APOE protein affects the reaction [the compound affects cholesterol biosynthetic process]], in Plasma (PMID 24017971)
- Quercetin affects the reaction [the compound affects cholesterol biosynthetic process], in Plasma (PMID 24017971)
- Quercetin inhibits the reaction [[APOE protein mutant form results in increased susceptibility to the compound] which results in increased cholesterol biosynthetic process], in Plasma (PMID 22869926)
- Quercetin inhibits the reaction [the compound results in increased cholesterol biosynthetic process], in Serum (PMID 22447684)
- Rimonabant inhibits the reaction [the compound results in increased cholesterol biosynthetic process], in Blood (PMID 30910812)
- Rosiglitazone inhibits the reaction [[the compound co-treated with Dietary Sugars] results in increased cholesterol biosynthetic process], in Liver (PMID 28611668)
- Smoke promotes the reaction [[[Methionine deficiency co-treated with Choline deficiency co-treated with the compound] affects cholesterol biosynthetic process] which results in increased abundance of Cholesterol], in Liver (PMID 31678261)
- sodium arsenite inhibits the reaction [the compound results in increased cholesterol biosynthetic process], in Plasma (PMID 28593471, 29387111, 29755549)
- [testosterone 17 beta-cypionate co-treated with the compound] results in decreased cholesterol biosynthetic process, in Liver (PMID 29704577)
- trigonelline inhibits the reaction [[Cholesterol, Dietary co-treated with the compound] results in increased cholesterol biosynthetic process], in Serum (PMID 30208301)
- 3-(4-(4-(3-methyl-1-phenyl-1H-pyrazol-5-yl)piperazin-1-yl)pyrrolidin-2-ylcarbonyl)thiazolidine inhibits the reaction [the compound results in decreased cholesterol homeostasis], in Plasma (PMID 32639145)
- 3-(4-(4-(3-methyl-1-phenyl-1H-pyrazol-5-yl)piperazin-1-yl)pyrrolidin-2-ylcarbonyl)thiazolidine inhibits the reaction [[the compound results in decreased cholesterol homeostasis] which results in increased abundance of Cholesterol], in Plasma (PMID 32639145)
- 5-(3-methoxy-5-(4-methoxystyryl)phenoxy)-2,2-dimethylpentanoic acid analog inhibits the reaction [the compound results in decreased cholesterol homeostasis], in Liver (PMID 30745416)
- 5-(3-methoxy-5-(4-methoxystyryl)phenoxy)-2,2-dimethylpentanoic acid analog inhibits the reaction [the compound results in decreased cholesterol homeostasis], in Serum (PMID 30745416)
- 5-(3-methoxy-5-(4-methoxystyryl)phenoxy)-2,2-dimethylpentanoic acid analog inhibits the reaction [[the compound results in decreased cholesterol homeostasis] which results in decreased abundance of Cholesterol, HDL], in Serum (PMID 30745416)
- 5-(3-methoxy-5-(4-methoxystyryl)phenoxy)-2,2-dimethylpentanoic acid analog inhibits the reaction [[the compound results in decreased cholesterol homeostasis] which results in increased abundance of Cholesterol], in Liver (PMID 30745416)
- 5-(3-methoxy-5-(4-methoxystyryl)phenoxy)-2,2-dimethylpentanoic acid analog inhibits the reaction [[the compound results in decreased cholesterol homeostasis] which results in increased abundance of Cholesterol], in Serum (PMID 30745416)
- Acetylcysteine inhibits the reaction [[[bisphenol A co-treated with the compound co-treated with Cholesterol co-treated with Cholic Acid] affects cholesterol homeostasis] which results in increased abundance of Cholesterol], in Serum (PMID 35622622)
- Acetylcysteine inhibits the reaction [[[bisphenol A co-treated with the compound co-treated with Cholesterol co-treated with Cholic Acid] affects cholesterol homeostasis] which results in increased abundance of Cholesterol], in Liver (PMID 35622622)
- Anticholesteremic Agents inhibits the reaction [[the compound co-treated with Dietary Sucrose] results in decreased cholesterol homeostasis], in Liver (PMID 28275691)
- Anticholesteremic Agents inhibits the reaction [[the compound co-treated with Dietary Sucrose] results in decreased cholesterol homeostasis], in Plasma (PMID 28275691)
- Anticholesteremic Agents inhibits the reaction [[[the compound co-treated with Dietary Sucrose] results in decreased cholesterol homeostasis] which results in decreased abundance of Cholesterol Esters], in Liver (PMID 28275691)
- Anticholesteremic Agents inhibits the reaction [[[the compound co-treated with Dietary Sucrose] results in decreased cholesterol homeostasis] which results in increased abundance of Cholesterol], in Liver (PMID 28275691)
- Anticholesteremic Agents inhibits the reaction [[[the compound co-treated with Dietary Sucrose] results in decreased cholesterol homeostasis] which results in increased abundance of Cholesterol], in Plasma (PMID 28275691)
- [APOE gene mutant form results in increased susceptibility to the compound] which results in decreased cholesterol homeostasis, in Serum (PMID 29355567)
- Atorvastatin inhibits the reaction [[the compound affects cholesterol homeostasis] which results in increased abundance of Cholesterol], in Plasma (PMID 28554169)
- Atorvastatin inhibits the reaction [[the compound affects cholesterol homeostasis] which results in increased abundance of Cholesterol], in Liver (PMID 28554169)
- Bezafibrate inhibits the reaction [[the compound affects cholesterol homeostasis] which results in increased abundance of Cholesterol], in Liver (PMID 28554169)
- [[bisphenol A co-treated with the compound co-treated with Cholesterol co-treated with Cholic Acid] affects cholesterol homeostasis] which results in increased abundance of Cholesterol, in Liver (PMID 35622622)
- [[bisphenol A co-treated with the compound co-treated with Cholesterol co-treated with Cholic Acid] affects cholesterol homeostasis] which results in increased abundance of Cholesterol, in Serum (PMID 35622622)
- carnosol inhibits the reaction [the compound results in decreased cholesterol homeostasis], in Serum (PMID 34678374)
- carnosol inhibits the reaction [[the compound results in decreased cholesterol homeostasis] which results in increased abundance of Cholesterol], in Serum (PMID 34678374)
- caryophyllene inhibits the reaction [[Lipopolysaccharides co-treated with the compound] results in decreased cholesterol homeostasis], in Serum (PMID 28624443)
- caryophyllene inhibits the reaction [[[Lipopolysaccharides co-treated with the compound] results in decreased cholesterol homeostasis] which results in increased abundance of Cholesterol], in Serum (PMID 28624443)
- [Choline deficiency co-treated with Amino Acids co-treated with the compound] results in decreased cholesterol homeostasis, in Serum (PMID 32579995)
- [[Choline deficiency co-treated with Amino Acids co-treated with the compound] results in decreased cholesterol homeostasis] which affects the abundance of Cholesterol, LDL, in Serum (PMID 32579995)
- [[Choline deficiency co-treated with Amino Acids co-treated with the compound] results in decreased cholesterol homeostasis] which results in decreased abundance of Cholesterol, in Serum (PMID 32579995)
- [[Choline deficiency co-treated with Amino Acids co-treated with the compound] results in decreased cholesterol homeostasis] which results in decreased abundance of Cholesterol, HDL, in Serum (PMID 32579995)
- the compound affects cholesterol homeostasis, in Plasma (PMID 24275089)
- [the compound affects cholesterol homeostasis] which results in increased abundance of Cholesterol, in Plasma (PMID 28554169)
- [the compound affects cholesterol homeostasis] which results in increased abundance of Cholesterol, in Liver (PMID 28554169)
- [the compound affects cholesterol homeostasis] which results in increased abundance of Cholesterol, in Muscle, Skeletal (PMID 28554169)
- [the compound co-treated with Cholesterol, Dietary] results in decreased cholesterol homeostasis, in Serum (PMID 34601004)
- [[the compound co-treated with Cholesterol, Dietary] results in decreased cholesterol homeostasis] which results in increased abundance of Cholesterol, in Serum (PMID 34601004)

Compound: Dietary Fats (MeSH D004041)
